DDT
Sarotherodon melanotheron, Comparative Toxicogenomics Database, MeSH D003634

DDT results in decreased expression of protein:
- CFTR (PMID 22426039)
